Operon: yrbL
Species: Escherichia coli K-12 MG1655
Database: RegulonDB 14.5
Location: 3348452-3349084, forward strand
Promoter sequences: the transcription start is the capital letter

Genes in order:
1. yrbL (b3207): protein kinase-like domain-containing protein YrbL

Transcription units:
- yrbL, from promoter yrbLp, start -31 from yrbL, sequence ccttaagaaaaccttaagaggcattgtttaggttttgtttaagttaatcgaccatactggAgatcgtcagaaaatatttcc; activated by SoxR, SoxS, PhoP-phosphorylated; repressed by BasR-phosphorylated. Strong evidence, PMID 15718303.
